Pathway figure: The Goldbeter-Koshland Switch in the First-Order Region and Its Response to Dynamic Disorder
Paper: The Goldbeter-Koshland Switch in the First-Order Region and Its Response to Dynamic Disorder. Jianhua Xing, et al. PLoS One. 2008;3(5):e2140. PMC2374878, F1

Caption: Case a (upper panel within the shaded box): the full pathway of the zero-order ultrasensitive switch studied by Goldbeter and Koshland. The protein R is phosphorylated and dephosphorylated by enzyme S and A respectively. The phosphorylated form RP represents the response and the enzyme S the signal. Case a2 (the entire upper panel): R and S form a loosely bound complex, then a tightly bound one preceding the phosphorylation step. Case b (lower panel, the shaded area is the same as case a): RS can bind another S molecule, which accelerate the phosphorylation reaction k 1.
